Target: ZP4
Organism: Homo sapiens
Identifier: Q12836
Protein name: Zona pellucida sperm-binding protein 4

Regulation collected from pathway and interaction resources:
- E2F4 (Transcription factor E2F4) regulates transcription of ZP4 [HTRIdb; PMID 17531812]
- TRIM28 (Transcription intermediary factor 1-beta) regulates transcription of ZP4 [PAZAR; PMID 17542650]
- Binding partners, no direction known: ZP4 [IntAct, Lit-BM-17; PMID 26879157]

Intercellular roles and location: cell surface, ecm, extracellular, plasma membrane, plasma membrane transmembrane, receptor, secreted, transmembrane, transmembrane predicted